SBML model, repository biomodels-net/path2models: Graft-versus-host disease

Organism: Homo sapiens
Annotated as: KEGG hsa05332

Model of “Graft-versus-host disease” in “Homo sapiens (human)”
Graft-versus-host disease (GVHD) is a lethal complication of allogeneic hematopoietic stem cell transplantation (HSCT) where immunocompetent donor T cells attack the genetically disparate host cells. GVHD pathophysiology can be summerized in a three-step process. Step 1 involves the development of an inflammatory milieu resulting from damage in the host tissues induced by the preparative chemotherapy or radiotherapy regimen. Damaged tissues secrete inflammatory cytokines, including interleukin 1 (IL-1), and tumor necrosis factor (TNF-alpha ). During step 2, antigen-presenting cells (APCs) trigger the activation of donor-derived T cells, which induce further T-cell expansion, induce cytotoxic T lymphocytes (CTL) and natural killer (NK) cells responses and prime additional mononuclear phagocytes to produce TNF-alpha and IL-1. Also, nitric oxide (NO) is produced by activated macrophages, and it may contribute to the tissue damage seen during step 3. During step 3, the effector phase, activated CTL and NK cells mediate cytotoxicity against target host cells through Fas-Fas ligand interactions and perforin-granzyme B.
Original Entry
KGML comment: “Creation date: Apr 7, 2011 09:25:09 +0900 (GMT+09:00)”
KGML version was: 0.71

Compartments: Graft-versus-host disease (size 1)

Species
- Cytokine-cytokine receptor interaction: symbol qual_Cytokinecytokine_receptor_interaction; KEGG hsa04060. Original Kegg Entry Cytokine-cytokine receptor interaction - Homo sapiens (human)
- T cell receptor signaling pathway: symbol qual_T_cell_receptor_signaling_pathway; KEGG hsa04660; GO:0050852. Original Kegg Entry T cell receptor signaling pathway - Homo sapiens (human)
- HLA-D: symbol qual_HLAD; KEGG hsa:100133583; KEGG hsa:3108; KEGG hsa:3109; KEGG hsa:3111; KEGG hsa:3112; KEGG hsa:3113; KEGG hsa:3115; KEGG hsa:3117. Original Kegg Entry Description for “HLA-DMA, D6S222E, DMA, HLADM, RING6”: major histocompatibility complex, class II, DM alpha Description for “HLA-DMB, D6S221E, RING7”: major histocompatibility complex, class II, DM beta Description for “HLA-DOA, HLA-DNA, HLA-DZA, HLADZ”: major histocompatibility complex, class II, DO alpha Description for “HLA-DOB, DOB, FLJ57033”: major histocompatibility complex, class II, DO beta Description for “HLA-DPA1, DP(W3), DP(W4), HLA-DP1A, HLADP, HLASB, PLT1”: major histocompatibility complex, class II, DP alpha 1 Description for “HLA-DPB1, DPB1, FLJ57621, FLJ610
- Antigen processing and presentation: symbol qual_Antigen_processing_and_presentation; KEGG hsa04612; GO:0019885; GO:0019886; GO:0042591. Original Kegg Entry Antigen processing and presentation - Homo sapiens (human)
- Cell adhesion molecules (CAMs): symbol qual_Cell_adhesion_molecules_CAMs; KEGG hsa04514; GO:0050839. Original Kegg Entry Cell adhesion molecules (CAMs) - Homo sapiens (human)
- FAS: symbol qual_FAS; KEGG hsa:355; GeneID 355; OMIM:134637; Ensembl ENSG00000026103; UniProt P25445 FAS; UniProt Q5T9P3 FAS; hgnc HGNC:11920. Original Kegg Entry Description for “FAS, ALPS1A, APO-1, APT1, CD95, FAS1, FASTM, TNFRSF6”: Fas (TNF receptor superfamily, member 6)
- FASLG: symbol qual_FASLG; KEGG hsa:356; GeneID 356; OMIM:134638; Ensembl ENSG00000117560; UniProt P48023 FASLG; UniProt Q53ZZ1; hgnc HGNC:11936. Original Kegg Entry Description for “FASLG, APT1LG1, CD178, CD95-L, CD95L, FASL, TNFSF6”: Fas ligand (TNF superfamily, member 6)
- HLA-: symbol qual_HLA; KEGG hsa:3105; KEGG hsa:3106; KEGG hsa:3107; KEGG hsa:3133; KEGG hsa:3134; KEGG hsa:3135; KEGG hsa:652614; GeneID 3105. Original Kegg Entry Description for “HLA-A, FLJ26655, HLAA”: major histocompatibility complex, class I, A Description for “HLA-B, AS, HLAB, MGC111087, SPDA1”: major histocompatibility complex, class I, B Description for “HLA-C, D6S204, FLJ27082, HLA-JY3, HLC-C, PSORS1”: major histocompatibility complex, class I, C Description for “HLA-E, DKFZp686P19218, EA1.2, EA2.1, HLA-6.2, MHC, QA1”: major histocompatibility complex, class I, E Description for “HLA-F, CDA12, HLA-5.4, HLA-CDA12, HLAF”: major histocompatibility complex, class I, F Description for “HLA-G, MHC-G”: major histocompatibility compl
- GZMB: symbol qual_GZMB; KEGG hsa:3002; GeneID 3002; OMIM:123910; Ensembl ENSG00000100453; UniProt P10144 GZMB; UniProt Q67BC3; hgnc HGNC:4709; EC 3.4.21.79. Original Kegg Entry Description for “GZMB, CCPI, CGL-1, CGL1, CSP-B, CSPB, CTLA1, CTSGL1, HLP, SECT”: granzyme B (granzyme 2, cytotoxic T-lymphocyte-associated serine esterase 1) (EC:3.4.21.79)
- PRF1: symbol qual_PRF1; KEGG hsa:5551; GeneID 5551; OMIM:170280; Ensembl ENSG00000180644; UniProt P14222 PRF1; hgnc HGNC:9360. Original Kegg Entry Description for “PRF1, FLH2, HPLH2, MGC65093, P1, PFN1, PFP”: perforin 1 (pore forming protein)
- Apoptosis: symbol qual_Apoptosis; KEGG hsa04210; GO:0006915. Original Kegg Entry Apoptosis - Homo sapiens (human)
- Natural killer cell mediated cytotoxicity: symbol qual_Natural_killer_cell_mediated_cytotoxicity; KEGG hsa04650; GO:0042267. Original Kegg Entry Natural killer cell mediated cytotoxicity - Homo sapiens (human)
- CD28: symbol qual_CD28; KEGG hsa:940; GeneID 940; OMIM:186760; Ensembl ENSG00000178562; UniProt P10747 CD28; UniProt B4E0L1; hgnc HGNC:1653. Original Kegg Entry Description for “CD28, MGC138290, Tp44”: CD28 molecule
- IFNG: symbol qual_IFNG; KEGG hsa:3458; GeneID 3458; OMIM:147570; Ensembl ENSG00000111537; UniProt P01579 IFNG; hgnc HGNC:5438. Original Kegg Entry Description for “IFNG, IFG, IFI”: interferon, gamma
- TNF: symbol qual_TNF; KEGG hsa:7124; GeneID 7124; OMIM:191160; Ensembl ENSG00000232810; UniProt P01375 TNF; UniProt C1K3N5; UniProt Q5STB3; hgnc HGNC:11892. Original Kegg Entry Description for “TNF, DIF, TNF-alpha, TNFA, TNFSF2”: tumor necrosis factor
- NO: symbol qual_NO; KEGG C00533; CHEBI:16480. Original Kegg Entry Nitrogen monoxide All given names: Nitric oxide NO Nitrogen monoxide Formula: NO
- CD8: symbol qual_CD8; KEGG hsa:941; KEGG hsa:942; GeneID 941; GeneID 942; OMIM:112203; OMIM:601020; Ensembl ENSG00000121594; Ensembl ENSG00000114013. Original Kegg Entry Description for “CD80, B7, B7-1, B7.1, BB1, CD28LG, CD28LG1, LAB7”: CD80 molecule Description for “CD86, B7-2, B7.2, B70, CD28LG2, LAB72, MGC34413”: CD86 molecule
- IL2: symbol qual_IL2; KEGG hsa:3558; GeneID 3558; OMIM:147680; Ensembl ENSG00000109471; UniProt P60568 IL2; UniProt Q0GK43; hgnc HGNC:6001. Original Kegg Entry Description for “IL2, IL-2, TCGF, lymphokine”: interleukin 2
- IL6: symbol qual_IL6; KEGG hsa:3569; GeneID 3569; OMIM:147620; Ensembl ENSG00000136244; UniProt P05231 IL6; UniProt B4DVM1; UniProt Q75MH2; hgnc HGNC:6018. Original Kegg Entry Description for “IL6, BSF2, HGF, HSF, IFNB2, IL-6”: interleukin 6 (interferon, beta 2)
- IL1: symbol qual_IL1; KEGG hsa:3552; KEGG hsa:3553; GeneID 3552; GeneID 3553; OMIM:147760; OMIM:147720; Ensembl ENSG00000115008; Ensembl ENSG00000125538. Original Kegg Entry Description for “IL1A, IL-1A, IL1, IL1-ALPHA, IL1F1”: interleukin 1, alpha Description for “IL1B, IL-1, IL1-BETA, IL1F2”: interleukin 1, beta
- Toll-like receptor signaling pathway: symbol qual_Tolllike_receptor_signaling_pathway; KEGG hsa04620. Original Kegg Entry Toll-like receptor signaling pathway - Homo sapiens (human)
- KIR2DL5A: symbol qual_KIR2DL5A; KEGG hsa:3802; KEGG hsa:3803; KEGG hsa:3804; KEGG hsa:3811; KEGG hsa:3812; KEGG hsa:3821; KEGG hsa:3824; KEGG hsa:57292. Original Kegg Entry Description for “KIR2DL1, CD158A, KIR-K64, KIR221, NKAT, NKAT1, p58.1”: killer cell immunoglobulin-like receptor, two domains, long cytoplasmic tail, 1 Description for “KIR2DL2, CD158B1, CD158b, NKAT6, p58.2”: killer cell immunoglobulin-like receptor, two domains, long cytoplasmic tail, 2 Description for “KIR2DL3, CD158B2, CD158b, GL183, KIR-023GB, KIR-K7b, KIR-K7c, KIRCL23, MGC129943, NKAT, NKAT2, NKAT2A, NKAT2B, p58”: killer cell immunoglobulin-like receptor, two domains, long cytoplasmic tail, 3 Description for “KIR3DL1, CD158E1, KIR, KIR3DL1/S1, MGC119726, MGC119728, MG
- LPS: symbol qual_LPS; KEGG C00338; CHEBI:16412. Original Kegg Entry LPS All given names: Lipopolysaccharide LPS

Logical rules
- FAS: 
   inputs: FASLG (activates)
- CD28: 
   inputs: CD8 (activates)
- FAS: 
   inputs: FASLG (activates)
- KIR2DL5A: 
   inputs: HLA- (regulates)